Reactions and enzymes of one metabolic pathway
- phaseollidin hydratase (EC 4.2.1.97): Phaseollidin hydrate = phaseollidin + H2O
   note: natural substrates
   ids: KEGG R04728; MetaCyc 4.2.1.97-RXN; BRENDA BR469
-  (EC 1.23.1);  (EC 1.3.1);  (EC 1.1.1): Medicarpin + NADPH + H+ <=> (-)-Vestitol + NADP+
   note: pterocarpan reductase   possibly intermediate (quinone methide); natural substrates
   ids: KEGG R07739; MetaCyc RXN-16255,RXN-8936
-  (EC 1.14.13): (-)-maackiain + NADPH + H+ + dioxygen = 1alpha-hydroxy-maackiain + NADP+ + H2O
   note: natural substrates
   ids: MetaCyc RXN-16215
-  (EC 1.14.13): (-)-maackiain + NADH + H+ + dioxygen = 1alpha-hydroxy-maackiain + NAD+ + H2O
   note: natural substrates
   ids: MetaCyc RXN-16215_WOP
-  (EC 1.1.1): (-)-maackiain + NADPH + H+ = 7,2'-dihydroxy-4,5'-methylenedioxyisoflavan + NADP+
   note: natural substrates
   ids: MetaCyc RXN-16256
-  (EC 1.14.13): (-)-medicarpin + NADPH + H+ + dioxygen = 1alpha-hydroxymedicarpin + NADP+ + H2O
   note: natural substrates
   ids: MetaCyc RXN-16216
-  (EC 1.14.13): (-)-medicarpin + NADH + H+ + dioxygen = 1alpha-hydroxymedicarpin + NAD+ + H2O
   note: natural substrates
   ids: MetaCyc RXN-16216_WOP
-  (EC 1.14.14): (+)-pisatin + reduced [NADPH-hemoprotein reductase] + dioxygen = (+)-6a-hydroxymaackiain + formaldehyde + oxidized [NADPH-hemoprotein reductase] + H2O
   note: natural substrates, generic, protein
   ids: MetaCyc RXN-16217
-  (EC 1.14.13): (-)-phaseollin + NADPH + H+ + dioxygen = 1alpha-hydroxyphaseollone + NADP+ + H2O
   note: natural substrates
   ids: MetaCyc RXN-16218
-  (EC 1.14.13): (-)-phaseollin + NADH + H+ + dioxygen = 1alpha-hydroxyphaseollone + NAD+ + H2O
   note: natural substrates
   ids: MetaCyc RXN-16218_WOP
-  (EC 1.14.13): 7,2'-dihydroxy-4'-methoxyisoflavan + NADPH + H+ + dioxygen = 10,2'-dihydroxy-4'-methoxy-isoflav-8-ene-7-one + NADP+ + H2O
   note: natural substrates
   ids: MetaCyc RXN-16257
-  (EC 1.14.13): 7,2'-dihydroxy-4,5'-methylenedioxyisoflavan + NADPH + H+ + dioxygen = 10,2'-dihydroxy-4,5'-methylenedioxy-isoflav-8-ene-7-one + NADP+ + H2O
   note: natural substrates
   ids: MetaCyc RXN-16258
Gene names in square brackets are Swiss-Prot proteins with that EC number.

Pathway: pterocarpan phytoalexins modification (maackiain, medicarpin, pisatin, phaseollin) (MetaCyc pathway; reactions matched in BKMS-react)